assimilatory sulfate reduction II

Source: MetaCyc pathway diagram

Processes:
1. ATP + H+ + sulfate <=> APS + diphosphate
   catalysed by: APS3; Met3 (needs or is activated by Mg2+) (inhibited by APS, hydrogen sulfide, AMP); 3'-phosphoadenosine 5'-phosphosulfate synthase 1; assimilatory sulfate adenylyltransferase (CysD, CysN); sulfate adenylyltransferase (CysD, CysN); Sat; APS4; sulfate adenylyltransferase; 3'-phosphoadenosine 5'-phosphosulfate synthase 2; ATP sulfurylase [chloroplast]; sulfate adenylyltransferase (CysN, CysD)
2. 2 glutathione + APS => sulfite + GSSG + 2 H+ + AMP
   catalysed by: APR2 (inhibited by AMP); CysH; APR3 (inhibited by AMP); APR1 (inhibited by AMP); APS reductase
3. 8 H+ + 6 a reduced ferredoxin [iron-sulfur] cluster + sulfite => 6 an oxidized ferredoxin [iron-sulfur] cluster + hydrogen sulfide + 3 H2O

Identifier: SULFMETII-PWY
